Text mining of the figure suggests these Homo sapiens genes: AR, CAT, ARX

Caption: In addition to the hypothesis outlined in , a number of other mechanistic pathways could potentially lead to the formation of products 3-5 (). The ligand effects, stereoselectivity, and product stereochemistry described above can be used to evaluate the viability of the various possible mechanisms for this transformation. For example, product 3 could potentially derive from intermolecular carbopalladation of 1a followed by C-N bond-forming reductive elimination (, Path A). However, this pathway is unlikely due to the high stereoselectivity for formation of products in which the aryl group is installed syn to the C-3 methylene. If the reactions were to occur via intermolecular carbopalladation without chelation of the amino group or formation of an amido complex it is likely that steric repulsion between the Pd(Ar)(X) complex and the alkyl chain would favor formation of the anti-diastereomer 12 (or at least would likely provide mixtures of diastereomers). The formation of 3 via Wacker-type aminopalladation (Path B) can be ruled out, as this pathway would result in anti-addition of the heteroatom and the metal across the carbon-carbon double bond to provide 12 rather than the observed products 3a-g. The reductive Heck-arylation of 4 (Path C) can also be discounted as a possible mechanism for the generation of 3a and/or 5a, as the transformation of 4 to 3a and/or 5a is not observed under the conditions employed for the conversion of 1a to 3a or 5a.
Paper: Selective Synthesis of 5- or 6-Aryl Octahydrocyclopenta[b]pyrroles from a Common Precursor Through Control of Competing Pathways in a Pd-Catalyzed Reaction. Joshua E. Ney, et al. J Am Chem Soc. ;127(24):8644-8651. PMC2736107, S2
Pathway figure: In addition to the hypothesis outlined in , a number of other mechanistic pathways could potentially lead to the formation of products 3-5 ()
